Pathway figure: Insulin and IGF-1 signalling pathway
Paper: A Review on the Crosstalk between Insulin and Wnt/β-Catenin Signalling for Bone Health. Sok Kuan Wong, et al. Int J Mol Sci. 2023 Aug;24(15). PMC10419059, F2
Text mining of the figure suggests these Homo sapiens genes: IGF1, IGF1R, PDK1, GSK3B

Caption: The insulin and IGF-1 signalling pathway. Abbreviations: Akt, protein kinase B; GSK3β, glycogen synthase kinase-3 beta; IGF-1, insulin-like growth factor-1; IGFBP, insulin-like growth factor binding protein; IRS, insulin receptor substrate; p-Akt, phosphorylated protein kinase B; PDK1, phosphoinositide-dependent kinase-1; p-glycogen synthase, phosphorylated glycogen synthase; p-GSK3β, phosphorylated glycogen synthase kinase-3 beta; PI3K, phosphoinositide-3-kinases; p-IGF-1R, phosphorylated insulin-like growth factor-1 receptor; p-insulin receptor, phosphorylated insulin receptor; PIP2, phosphatidylinositol-4,5-biphosphate; PIP3, phosphatidylinositol-3,4,5-triphosphate
